ATP synthase
Type: complex
Organism: Homo sapiens
Identifier: SIGNOR-C264
Members: ATP5PD, ATP5MG, MT-ATP8, ATP5MC1, ATP5F1B, ATP5PF, ATP5PB, ATP5F1A, ATP5F1D, ATP5F1C, ATP5PO, ATP5ME, ATP5IF1

Curated causal relations that act on it:
MTFP1 (Mitochondrial fission process protein 1) stabilizes ATP synthase (complex) by binding.
  Evidence (PMID 41663153; Homo sapiens, PANC-1 cell): We revealed MTFP1, a protein that plays an important role in cell viability and mitochondrial dynamics, as a driver of PDAC liver colonisation. Mechanistically, MTFP1 is recognised as a novel ATP synthase modulator through its interaction with numerous ATP synthase subunits, thereby enhancing oxidative phosphorylation (OXPHOS). Strikingly, MTFP1 OE had no significant impact on the stability of ATP5A1, ATP5B and ATP5O in total lysates (online supplemental figure S4J,K); however, it dramatically slowed the degradation of these subunits in the mitochondria (figure 4H–J, online supplemental figure S4L), suggesting that MTFP1 acted as an ATP synthase modulator.

hydron (chemical) up-regulates the activity of ATP synthase (complex) by chemical modification.
  Evidence (PMID 31115493; Homo sapiens): The mammalian mitochondrial electron transport chain (ETC) includes complexes I‑IV, as well as the electron transporters ubiquinone and cytochrome c. There are two electron transport pathways in the ETC: Complex I/III/IV, with NADH as the substrate and complex II/III/IV, with succinic acid as the substrate. The electron flow is coupled with the generation of a proton gradient across the inner membrane and the energy accumulated in the proton gradient is used by complex V (ATP synthase) to produce ATP.

ATG4B (Cysteine protease ATG4B) down-regulates the activity of ATP synthase (complex) (indirect).
  Evidence (PMID 29165041; Homo sapiens, colonic cancer cell): In this study, we identified a novel phosphorylation site at Ser34 of ATG4B induced by AKT in HCC cells.  In brief, our results demonstrate for the first time that the phosphorylation of ATG4B at Ser34 participates in the metabolic reprogramming of HCC cells via repressing mitochondrial function, which possibly results from the Ser34 phosphorylation-induced mitochondrial enrichment of ATG4B and the subsequent inhibition of F1Fo-ATP synthase activity.

ATP5F1A (ATP synthase F(1) complex subunit alpha, mitochondrial) is a component of ATP synthase (complex).
  Evidence (PMID 21874297; Homo sapiens): Human mitochondrial ATP synthase, or complex V, consists of two functional domains, F1 and Fo. F1 comprises 5 different subunits (three α, three β, and one γ, δ and ε) and is situated in the mitochondrial matrix. Fo contains subunits c, a, b, d, F6, OSCP and the accessory subunits e, f, g and A6L.

ATP5F1B (ATP synthase F(1) complex subunit beta, mitochondrial) is a component of ATP synthase (complex).
  Evidence (PMID 21874297; Homo sapiens): Human mitochondrial ATP synthase, or complex V, consists of two functional domains, F1 and Fo. F1 comprises 5 different subunits (three α, three β, and one γ, δ and ε) and is situated in the mitochondrial matrix. Fo contains subunits c, a, b, d, F6, OSCP and the accessory subunits e, f, g and A6L.

ATP5F1C (ATP synthase F(1) complex subunit gamma, mitochondrial) is a component of ATP synthase (complex).
  Evidence (PMID 21874297; Homo sapiens): Human mitochondrial ATP synthase, or complex V, consists of two functional domains, F1 and Fo. F1 comprises 5 different subunits (three α, three β, and one γ, δ and ε) and is situated in the mitochondrial matrix. Fo contains subunits c, a, b, d, F6, OSCP and the accessory subunits e, f, g and A6L.

ATP5F1D (ATP synthase F(1) complex subunit delta, mitochondrial) is a component of ATP synthase (complex).
  Evidence (PMID 21874297; Homo sapiens): Human mitochondrial ATP synthase, or complex V, consists of two functional domains, F1 and Fo. F1 comprises 5 different subunits (three α, three β, and one γ, δ and ε) and is situated in the mitochondrial matrix. Fo contains subunits c, a, b, d, F6, OSCP and the accessory subunits e, f, g and A6L.

ATP5IF1 (ATPase inhibitor, mitochondrial) is a component of ATP synthase (complex).
  Evidence (PMID 21874297; Homo sapiens): Human mitochondrial ATP synthase, or complex V, consists of two functional domains, F1 and Fo. F1 comprises 5 different subunits (three α, three β, and one γ, δ and ε) and is situated in the mitochondrial matrix. Fo contains subunits c, a, b, d, F6, OSCP and the accessory subunits e, f, g and A6L.

ATP5MC1 (ATP synthase F(0) complex subunit C1, mitochondrial) is a component of ATP synthase (complex).
  Evidence (PMID 21874297; Homo sapiens): Human mitochondrial ATP synthase, or complex V, consists of two functional domains, F1 and Fo. F1 comprises 5 different subunits (three α, three β, and one γ, δ and ε) and is situated in the mitochondrial matrix. Fo contains subunits c, a, b, d, F6, OSCP and the accessory subunits e, f, g and A6L.

ATP5ME (ATP synthase F(0) complex subunit e, mitochondrial) is a component of ATP synthase (complex).
  Evidence (PMID 21874297; Homo sapiens): Human mitochondrial ATP synthase, or complex V, consists of two functional domains, F1 and Fo. F1 comprises 5 different subunits (three α, three β, and one γ, δ and ε) and is situated in the mitochondrial matrix. Fo contains subunits c, a, b, d, F6, OSCP and the accessory subunits e, f, g and A6L.

ATP5MG (ATP synthase F(0) complex subunit g, mitochondrial) is a component of ATP synthase (complex).
  Evidence (PMID 21874297; Homo sapiens): Human mitochondrial ATP synthase, or complex V, consists of two functional domains, F1 and Fo. F1 comprises 5 different subunits (three α, three β, and one γ, δ and ε) and is situated in the mitochondrial matrix. Fo contains subunits c, a, b, d, F6, OSCP and the accessory subunits e, f, g and A6L.

ATP5PB (ATP synthase peripheral stalk subunit b, mitochondrial) is a component of ATP synthase (complex).
  Evidence (PMID 21874297; Homo sapiens): Human mitochondrial ATP synthase, or complex V, consists of two functional domains, F1 and Fo. F1 comprises 5 different subunits (three α, three β, and one γ, δ and ε) and is situated in the mitochondrial matrix. Fo contains subunits c, a, b, d, F6, OSCP and the accessory subunits e, f, g and A6L.

ATP5PD (ATP synthase peripheral stalk subunit d, mitochondrial) is a component of ATP synthase (complex).
  Evidence (PMID 21874297; Homo sapiens): Human mitochondrial ATP synthase, or complex V, consists of two functional domains, F1 and Fo. F1 comprises 5 different subunits (three α, three β, and one γ, δ and ε) and is situated in the mitochondrial matrix. Fo contains subunits c, a, b, d, F6, OSCP and the accessory subunits e, f, g and A6L.

ATP5PF (ATP synthase peripheral stalk subunit F6, mitochondrial) is a component of ATP synthase (complex).
  Evidence (PMID 21874297; Homo sapiens): Human mitochondrial ATP synthase, or complex V, consists of two functional domains, F1 and Fo. F1 comprises 5 different subunits (three α, three β, and one γ, δ and ε) and is situated in the mitochondrial matrix. Fo contains subunits c, a, b, d, F6, OSCP and the accessory subunits e, f, g and A6L.

ATP5PO (ATP synthase peripheral stalk subunit OSCP, mitochondrial) is a component of ATP synthase (complex).
  Evidence (PMID 21874297; Homo sapiens): Human mitochondrial ATP synthase, or complex V, consists of two functional domains, F1 and Fo. F1 comprises 5 different subunits (three α, three β, and one γ, δ and ε) and is situated in the mitochondrial matrix. Fo contains subunits c, a, b, d, F6, OSCP and the accessory subunits e, f, g and A6L.

MT-ATP8 (ATP synthase F(0) complex subunit 8) is a component of ATP synthase (complex).
  Evidence (PMID 21874297; Homo sapiens): Human mitochondrial ATP synthase, or complex V, consists of two functional domains, F1 and Fo. F1 comprises 5 different subunits (three α, three β, and one γ, δ and ε) and is situated in the mitochondrial matrix. Fo contains subunits c, a, b, d, F6, OSCP and the accessory subunits e, f, g and A6L.